Kinetic measurements of one enzymatic reaction
Spinacia oleracea: ribose-phosphate diphosphokinase (EC 2.7.6.1), PRS4 (Q9XGA1). Source: Implications of secondary structure prediction and amino acid sequence comparison of class I and class II phosphoribosyl diphosphate synthases on catalysis, regulation, and quaternary structure (PMID 11604537).
  forward direction; activated by Mg2+; rate law Michaelis-Menten; recombinant; pH 7.6, 37 °C; concentration(D-Ribose 5-phosphate) 0.003 M, Vmax 0.0001067 ± 3.333e-06 mol s^-1 g^-1, concentration(GTP) 0.000125 to 0.008 M, Km(GTP) 0.00049 ± 5.8e-05 M, concentration(Mg2+) 0.01 M

Reaction: GTP + D-Ribose 5-phosphate <-> 5-Phospho-alpha-D-ribose 1-diphosphate + GMP (SABIO-RK)